Betaine biosynthesis via choline pathway in Arabidopsis thaliana (Mouse-ear cress)

Class: Amine and polyamine biosynthesis

Sub-pathway: betaine aldehyde from choline (monooxygenase route)
Step 1 of 1: Choline monooxygenase, chloroplastic, gene At4g29890, UniProt Q9SZR0, EC 1.14.15.7
  choline + 2 reduced [2Fe-2S]-[ferredoxin] + O2 + 2 H(+) = betaine aldehyde hydrate + 2 oxidized [2Fe-2S]-[ferredoxin] + H2O [RHEA:17769]
  Cofactors: [2Fe-2S] cluster, Fe cation, Mg(2+)
  Location: Plastid, chloroplast stroma

Sub-pathway: betaine from betaine aldehyde
Step 1 of 1: Aminoaldehyde dehydrogenase ALDH10A8, chloroplastic, gene ALDH10A8 (At1g74920), UniProt Q9S795, EC 1.2.1.-, 1.2.1.47, 1.2.1.19, 1.2.1.8, 1.2.1.54
  4-aminobutanal + NAD(+) + H2O => 4-aminobutanoate + NADH + 2 H(+) [RHEA:19105] PMID:27725774, PMID:32845293
  3-aminopropanal + NAD(+) + H2O => beta-alanine + NADH + 2 H(+) [RHEA:30695] PMID:27725774, PMID:32845293
  4-(trimethylamino)butanal + NAD(+) + H2O => 4-(trimethylamino)butanoate + NADH + 2 H(+) [RHEA:17985] PMID:32845293
  4-guanidinobutanal + NAD(+) + H2O => 4-guanidinobutanoate + NADH + 2 H(+) [RHEA:14381] PMID:32845293
  betaine aldehyde + NAD(+) + H2O => glycine betaine + NADH + 2 H(+) [RHEA:15305] PMID:27725774
  Location: Cytoplasm. Plastid, chloroplast
  Function: Dehydrogenase that catalyzes the oxidation of several aminoaldehydes (PubMed:27725774, PubMed:32845293). Metabolizes and detoxifies aldehyde products of polyamine degradation to non-toxic amino acids (Probable). Catalyzes the oxidation of 4-aminobutanal and 3-aminopropanal to 4-aminobutanoate and beta-alanine, respectively (PubMed:27725774, PubMed:32845293). Production of 4-aminobutinoate by ALDH10A8 may confer tolerance to salt stress (PubMed:27725774). Catalyzes the oxidation of 4-(trimethylamino)butanal and 4-guanidinobutanal to 4-trimethylammoniobutanoate and 4-guanidinobutanoate, respectively (PubMed:32845293). Involved in glycine betaine biosynthesis (PubMed:26169197, PubMed:27725774, PubMed:32845293). Catalyzes with low efficiency the oxidation of betaine aldehyde to glycine betaine (PubMed:27725774, PubMed:32845293).
  Evidence for the pathway: curator inference
Step 1 of 1: Aminoaldehyde dehydrogenase ALDH10A9, peroxisomal, gene ALDH10A9 (At3g48170), UniProt Q9STS1, EC 1.2.1.-, 1.2.1.47, 1.2.1.19, 1.2.1.8, 1.2.1.54
  4-aminobutanal + NAD(+) + H2O => 4-aminobutanoate + NADH + 2 H(+) [RHEA:19105] PMID:21053011, PMID:27725774, PMID:32845293
  3-aminopropanal + NAD(+) + H2O => beta-alanine + NADH + 2 H(+) [RHEA:30695] PMID:21053011, PMID:27725774, PMID:32845293
  4-(trimethylamino)butanal + NAD(+) + H2O => 4-(trimethylamino)butanoate + NADH + 2 H(+) [RHEA:17985] PMID:32845293
  4-guanidinobutanal + NAD(+) + H2O => 4-guanidinobutanoate + NADH + 2 H(+) [RHEA:14381] PMID:32845293
  betaine aldehyde + NAD(+) + H2O => glycine betaine + NADH + 2 H(+) [RHEA:15305] PMID:21053011, PMID:27725774, PMID:32845293
  Location: Peroxisome
  Evidence for the pathway: curator inference
